zeta chain of T cell receptor associated protein kinase 70
Class: enzyme
Family: Syk family
Genes: human ZAP70; mouse Zap70; rat Zap70

Ligands:
- Syk inhibitor II (inhibitor, inhibition; pIC50 4.9; human; PMID 15990316)
- aloisine (inhibitor, inhibition; pKi 5.6; human; PMID 22289061)
- mivavotinib (inhibitor, inhibition; pIC50 7.1; human; PMID 27839918)